Relations of Homo sapiens 8-oxo-dADP in HumanCyc, through Pathway Commons
The pairs below are inferred automatically from reactions and complexes. Any citations are for those, not for the pair itself.

8-oxo-dADP is used to produce 8-oxo-dAMP(2-).